Organism: Trichormus variabilis (strain ATCC 29413 / PCC 7937) (Anabaena variabilis)

Sub-pathway: L-leucine from 3-methyl-2-oxobutanoate
Step 1 of 4: 2-isopropylmalate synthase, gene leuA (Ava_2111), UniProt Q3MBA3, EC 2.3.3.13
  3-methyl-2-oxobutanoate + acetyl-CoA + H2O = (2S)-2-isopropylmalate + CoA + H(+) [RHEA:21524]
  Cofactors: Mn(2+)
  Location: Cytoplasm
  Evidence for the pathway: by sequence model
Step 2 of 4: 3-isopropylmalate dehydratase large subunit, gene leuC (Ava_3967), UniProt Q3M614, EC 4.2.1.33
  (2R,3S)-3-isopropylmalate = (2S)-2-isopropylmalate [RHEA:32287]
  Cofactors: [4Fe-4S] cluster
  Function: Catalyzes the isomerization between 2-isopropylmalate and 3-isopropylmalate, via the formation of 2-isopropylmaleate.
  Evidence for the pathway: by sequence model
Step 3 of 4: 3-isopropylmalate dehydrogenase, gene leuB (Ava_2987), UniProt Q3M8T9, EC 1.1.1.85
  (2R,3S)-3-isopropylmalate + NAD(+) = 4-methyl-2-oxopentanoate + CO2 + NADH [RHEA:32271]
  Cofactors: Mg(2+), Mn(2+)
  Location: Cytoplasm
  Evidence for the pathway: by sequence model

Pathway: L-leucine biosynthesis (amino-acid biosynthesis) in Trichormus variabilis (strain ATCC 29413 / PCC 7937) (Anabaena variabilis).
